L-valine biosynthesis in Staphylococcus aureus (strain Newman)

Class: Amino-acid biosynthesis

Sub-pathway: L-valine from pyruvate
Step 2 of 4: Ketol-acid reductoisomerase (NADP(+)), gene ilvC (NWMN_1962), UniProt A6QIQ2, EC 1.1.1.86
  (2R)-2,3-dihydroxy-3-methylbutanoate + NADP(+) = (2S)-2-acetolactate + NADPH + H(+) [RHEA:22068]
  (2R,3R)-2,3-dihydroxy-3-methylpentanoate + NADP(+) = (S)-2-ethyl-2-hydroxy-3-oxobutanoate + NADPH + H(+) [RHEA:13493]
  Cofactors: Mg(2+)
  Function: Involved in the biosynthesis of branched-chain amino acids (BCAA). Catalyzes an alkyl-migration followed by a ketol-acid reduction of (S)-2-acetolactate (S2AL) to yield (R)-2,3-dihydroxy-isovalerate. In the isomerase reaction, S2AL is rearranged via a Mg-dependent methyl migration to produce 3-hydroxy-3-methyl-2-ketobutyrate (HMKB). In the reductase reaction, this 2-ketoacid undergoes a metal-dependent reduction by NADPH to yield (R)-2,3-dihydroxy-isovalerate.
  Evidence for the pathway: by sequence model
Step 3 of 4: Dihydroxy-acid dehydratase, gene ilvD (NWMN_1960), UniProt A6QIQ0, EC 4.2.1.9
  (2R)-2,3-dihydroxy-3-methylbutanoate => 3-methyl-2-oxobutanoate + H2O [RHEA:24809]
  (2R,3R)-2,3-dihydroxy-3-methylpentanoate => (S)-3-methyl-2-oxopentanoate + H2O [RHEA:27694]
  Cofactors: [2Fe-2S] cluster, Mg(2+)
  Function: Functions in the biosynthesis of branched-chain amino acids. Catalyzes the dehydration of (2R,3R)-2,3-dihydroxy-3-methylpentanoate (2,3-dihydroxy-3-methylvalerate) into 2-oxo-3-methylpentanoate (2-oxo-3-methylvalerate) and of (2R)-2,3-dihydroxy-3-methylbutanoate (2,3-dihydroxyisovalerate) into 2-oxo-3-methylbutanoate (2-oxoisovalerate), the penultimate precursor to L-isoleucine and L-valine, respectively.
  Evidence for the pathway: by sequence model
